CD5: innate immunity interactions
Curated in InnateDB. Organism: Homo sapiens.

CD5 interacts with SH2D1A (physical association). peptide array, PMID 19150402